Galactose metabolism in Escherichia coli
Subsystem of Escherichia coli str. B substr. BL21(DE3) (BioModels MODEL2408040002), a genome-scale metabolic model of Escherichia coli. It holds 8 reactions and 11 genes.
The model assigns no subsystems; reactions are grouped by the KEGG pathway of their KEGG reaction, so a group may be only a fragment of its pathway.

1. Galactitol-1-phosphate dehydrogenase (GLTPD), EC 1.1.1.251
   Galactitol 1-phosphate + NAD+ <-> H+ + NADH + D-Tagatose 6-phosphate  (cytosol)
   Genes: gatD [ECD_02017]

2. Phosphofructokinase (PFK_2), EC 2.7.1.11, 2.7.1.144, 2.7.1.56
   ATP + D-Tagatose 6-phosphate -> ADP + H+ + D-Tagatose 1,6-biphosphate  (cytosol)
   Genes: pfkA [ECD_03801]

3. Tagatose-bisphosphate aldolase (TGBPA), EC 4.1.2.40
   D-Tagatose 1,6-biphosphate <-> Dihydroxyacetone phosphate + Glyceraldehyde 3-phosphate  (cytosol)
   Genes: (kbaZ [ECD_02997] and kbaY [ECD_03004]) or (gatZ [ECD_02021] and gatY [ECD_02024])

4. 2-dehydro-3-deoxy-6-phosphogalactonate aldolase (DDPGALA), EC 4.1.2.21, 4.1.2.55
   2-Dehydro-3-deoxy-D-galactonate 6-phosphate <-> Glyceraldehyde 3-phosphate + Pyruvate  (cytosol)
   Genes: dgoA [ECD_03576]

5. A-galactosidase (melibiose) (GALS3), EC 3.2.1.20, 3.2.1.22
   H2O + Melibiose -> D-Galactose + D-Glucose  (cytosol)
   Genes: melA [ECD_03990]

6. UTP-glucose-1-phosphate uridylyltransferase (irreversible) (GALUi), EC 2.7.7.64, 2.7.7.9
   D-Glucose 1-phosphate + H+ + UTP -> Diphosphate + UDPglucose  (cytosol)
   Genes: galU [ECD_01212]

7. Galactonate dehydratase (GALCTND), EC 4.2.1.140, 4.2.1.6
   D-Galactonate -> 2-Dehydro-3-deoxy-D-galactonate + H2O  (cytosol)
   Genes: dgoD [ECD_03575]

8. 2-dehydro-3-deoxygalactonokinase (DDGALK), EC 2.7.1.178, 2.7.1.58
   2-Dehydro-3-deoxy-D-galactonate + ATP -> 2-Dehydro-3-deoxy-D-galactonate 6-phosphate + ADP + H+  (cytosol)
   Genes: dgoK [ECD_03577]